2Fe-2S ferredoxin (fdx, b2525, UniProt P0A9R4)

Organism: Escherichia coli K-12 MG1655
General function: oxidation-reduction process
Specific function: Ferredoxin are iron-sulfur proteins that transfer electrons in a wide variety of metabolic reactions. Although the function of this ferredoxin is unknown it is probable that it has a role as a cellular electron transfer protein. Involved in the in vivo assembly of the Fe-S clusters in a wide variety of iron-sulfur proteins.

Gene Ontology
Function: 2 iron, 2 sulfur cluster binding; electron carrier activity; iron-sulfur cluster assembly; metal ion binding; oxidation-reduction process